Coenzyme A biosynthesis in Geobacillus thermodenitrificans (strain NG80-2)

Class: Cofactor biosynthesis

Sub-pathway: CoA from (R)-pantothenate
Step 1 of 5: Type III pantothenate kinase, gene coaX (GTNG_0063), UniProt A4IJE6, EC 2.7.1.33
  (R)-pantothenate + ATP = (R)-4'-phosphopantothenate + ADP + H(+) [RHEA:16373]
  Cofactors: NH4(+), K(+)
  Location: Cytoplasm
  Function: Catalyzes the phosphorylation of pantothenate (Pan), the first step in CoA biosynthesis.
  Evidence for the pathway: by sequence model
Step 4 of 5: Phosphopantetheine adenylyltransferase, gene coaD (GTNG_0964), UniProt A4ILY8, EC 2.7.7.3
  (R)-4'-phosphopantetheine + ATP + H(+) = 3'-dephospho-CoA + diphosphate [RHEA:19801]
  Cofactors: Mg(2+)
  Location: Cytoplasm
  Function: Reversibly transfers an adenylyl group from ATP to 4'-phosphopantetheine, yielding dephospho-CoA (dPCoA) and pyrophosphate.
  Evidence for the pathway: by sequence model
